# Mevalonyl-CoA
KEGG compound C23204

[Properties]
- Formula: C27H46N7O19P3S
- Exact mass: 897.1782
- Mol weight: 897.68

[Pathways]
- Biosynthesis of various siderophores (map00975)
- Metabolic pathways (map01100)
- Biosynthesis of secondary metabolites (map01110)

[Modules]
- Fusarinine C biosynthesis, ornithine => fusarinine C (M01071)

[Cross-references]
- PubChem: 530846651
